Data on one enzyme class from the literature (BRENDA) (part 7 of 8)

Dadinova, L.; Rodina, E.; Vorobyeva, N.; Kurilova, S.; Nazarova, T.; Shtykova, E. Structural investigations of E. coli dihydrolipoamide dehydrogenase in solution small-angle X-ray scattering and molecular docking (2016), Crystallogr. Rep., 61, 414-420 .
Organisms: Escherichia coli
Function: all of the E3 enzymes function as dimers, and their active site contains the reactive disulfide bridge, which is directly involved in catalysis; physiological function dihydrolipoamide dehydrogenase of Escherichia coli is a bacterial enzyme that is involved in the central metabolism and shared in common between the pyruvate dehydrogenase and 2-oxoglutarate dehydrogenase complexes. The presence of oligomeric forms of the enzyme is determined by the multifunctionality of LpD in the cell, in particular, the required stoichiometry in the complexes. The E3 enzyme activity is essential for aerobic respiration. Dihydrolipoamide dehydrogenase plays an equally important role in anaerobic organisms, since this enzyme is involved in the synthesis of branched-chain keto and amino acids Escherichia coli
Subunits: homodimer; More in solution LpD exists as an equilibrium mixture of a dimer and a tetramer, small-angle X-ray scattering and analytical ultracentrifugation
Crystal structure: purified enzyme, X-ray diffraction structure determination and analysis, small-angle X-ray scattering of the enzyme in solution, measurements in 50 mM Tris buffer, pH 7.5, at 10°C, molecular docking and modeling
Cloning: gene lpd, recombinant expression in Escherichia coli strain BL21(DE3) Escherichia coli
Purification: recombinant enzyme from Escherichia coli strain BL21(DE3) by ammonium sulfate fractionation and hydrophobic interaction chromatography to over 98% purity Escherichia coli

Glasser, N.R.; Wang, B.X.; Hoy, J.A.; Newman, D.K. The pyruvate and alpha-ketoglutarate dehydrogenase complexes of Pseudomonas aeruginosa catalyze pyocyanin and phenazine-1-carboxylic acid reduction via the subunit dihydrolipoamide dehydrogenase (2017), J. Biol. Chem., 292, 5593-5607 .
Organisms: Pseudomonas aeruginosa, Pseudomonas aeruginosa UCBPP-PA14
Natural substrates and products: dihydrolipoamide + NAD+ <=> lipoamide + NADH + H+ [Pseudomonas aeruginosa, Pseudomonas aeruginosa UCBPP-PA14]; phenazine-1-carboxylic acid + NADH + H+ -> reduced phenazine-1-carboxylic acid + NAD+ (by cell lysate) [Pseudomonas aeruginosa, Pseudomonas aeruginosa UCBPP-PA14]
Substrates and products: methylene blue + NADH + H+ -> reduced methylene blue + NAD+ [Pseudomonas aeruginosa, Pseudomonas aeruginosa UCBPP-PA14]; phenazines may substitute for NAD+ in LpdG and other enzymes, achieving the same end by a different mechanism. PCA and pyocyanin reduction by the purified complexes required all substrates and cofactors [Pseudomonas aeruginosa, Pseudomonas aeruginosa UCBPP-PA14]; phenazine-1-carboxylic acid + NADH + H+ -> reduced phenazine-1-carboxylic acid + NAD+ (PCA, the precursor for all biological phenazines in Pseudomonas aeruginosa, promotes anaerobic energy generation by redox cycling. Enzyme LpdG residues Val191 and Ile192 do not sterically hinder PCA frombinding to LpdG) [Pseudomonas aeruginosa, Pseudomonas aeruginosa UCBPP-PA14]; phenazine-1-carboxylic acid + NADH + H+ -> reduced phenazine-1-carboxylic acid + NAD+ (the precursor for all biological phenazines in Pseudomonas aeruginosa, promotes anaerobic energy generation by redox cycling) [Pseudomonas aeruginosa, Pseudomonas aeruginosa UCBPP-PA14]; pyocyanin + NADH + H+ -> reduced pyocyanin + NAD+ (pyocyanin is reported to stimulate respiration) [Pseudomonas aeruginosa]
Cofactors: FAD [Pseudomonas aeruginosa]; FAD (binding structure analysis) [Pseudomonas aeruginosa]; NAD+ [Pseudomonas aeruginosa]; NAD+ (binding structure analysis) [Pseudomonas aeruginosa]; NADH [Pseudomonas aeruginosa]; NADH (binding structure analysis) [Pseudomonas aeruginosa]
Inhibitors (-): cyanide (slight inhibition; slight inhibition; slight inhibition) [Pseudomonas aeruginosa]; diphenyleneiodonium (an inhibitor of flavoproteins and heme-containing proteins, effectively inhibits phenazine reduction in vitro; an inhibitor of flavoproteins and heme-containing proteins, effectively inhibits phenazine reduction in vitro; an inhibitor of flavoproteins and heme-containing proteins, effectively inhibits phenazine reduction in vitro) [Pseudomonas aeruginosa]
Function: purification of an NADH:PCA or NADPH:PCA oxidoreductase, active with phenazine-1-carboxylic acid and other phenazines, from Pseudomonas aeruginosa cell lysate is not successful [Pseudomonas aeruginosa]; purification of an NADH:PCA or NADPH:PCA oxidoreductase, active with phenazine-1-carboxylic acid and other phenazines, from Pseudomonas aeruginosa cell lysate is not successful. Structural analysis of LpdG, overview [Pseudomonas aeruginosa]; physiological function (LpdG, not LpdV and Lpd3, is the primary DLDH of the Pseudomonas aeruginosa PA14 pyruvate dehydrogenase, and is the enzymatically relevant DLDH for both pyruvate and 2-oxoglutarate dehydrogenase) [Pseudomonas aeruginosa]
Variants: I192G (site-directed mutagenesis, the mutant is active with phenazine-1-carboxylic acid) [Pseudomonas aeruginosa]; V191Y (site-directed mutagenesis, the mutant is active with phenazine-1-carboxylic acid) [Pseudomonas aeruginosa]
pH optimum: 7.5 (assay at) [Pseudomonas aeruginosa]
Temperature optimum: 28 °C (assay at) [Pseudomonas aeruginosa]
Crystal structure: purified enzyme in apoform, and in complexes with Nad+ and NADH, X-ray diffraction structure determination and analysis at 1.35-1.79 A resolution [Pseudomonas aeruginosa]
Cloning: gene lpd3, recombinant expression of His-tagged enzyme in Escherichia coli strain BL21(DE3) [Pseudomonas aeruginosa]; gene lpdG, recombinant expression of His-tagged wild-type and mutant enzymes in Escherichia coli strain BL21(DE3) [Pseudomonas aeruginosa]; gene lpdV, recombinant expression of His-tagged enzyme in Escherichia coli strain BL21(DE3) [Pseudomonas aeruginosa]
Purification: recombinant His-tagged enzyme from Escherichia coli strain BL21(DE3) by nickel affinity chromatography, ultrafiltration, and gel filtration [Pseudomonas aeruginosa]; recombinant His-tagged wild-type and mutant enzymes from Escherichia coli strain BL21(DE3) by nickel affinity chromatography, ultrafiltration, and gel filtration. Purification of native pyruvate and2-oxoglutarate dehydrogenase complexes from strain PA14 by hydroxyapatite chromatography and gel filtration [Pseudomonas aeruginosa]

Fukamichi, T.; Nishimoto, E. Conformational change near the redox center of dihydrolipoamide dehydrogenase induced by NAD+ to regulate the enzyme activity (2015), J. Fluoresc., 25, 577-583 .
Organisms: Geobacillus stearothermophilus
Natural substrates and products: dihydrolipoamide + NAD+ <=> lipoamide + NADH + H+
Substrates and products: dihydrolipoamide + NAD+ <=> lipoamide + NADH + H+ (dihydrolipoamide dehydrogenase (LipDH) transfers two electrons from dihydrolipoamide to NAD+ mediated by FAD)
Cofactors: FAD (a single FAD is non-covalently arranged in each subunit); NAD+; NADH
Function: conformational change near the redox center of dihydrolipoamide dehydrogenase induced by NAD+ to regulate the enzyme activity; physiological function (dihydrolipoamide dehydrogenase (LipDH) transfers two electrons from dihydrolipoamide to NAD+ mediated by FAD. Since this reaction is the final step of a series of catalytic reaction of pyruvate dehydrogenase multi-enzyme complex (PDC), LipDH is a key enzyme to maintain the fluent metabolic flow)
Subunits: dimer
Crystal structure: X-ray diffraction structure determination and analysis

Kim, H. Characterization of site-specific mutations affecting the catalytic efficiency of human dihydrolipoamide dehydrogenase toward NAD+ (2015), J. Korean Chem. Soc., 59, 183-187 .
Organisms: Homo sapiens
Natural substrates and products: dihydrolipoamide + NAD+ <=> lipoamide + NADH + H+
Cofactors: FAD (one FAD as a prosthetic group at each subunit, binding structure analysis); NAD+ (binding structure analysis); NADH
KM: 0.19 mM for NAD+ (wild-type enzyme, pH 8.0, 37°C); 0.24 mM for NAD+ (enzyme mutant P156A, pH 8.0, 37°C); 0.42 mM for NAD+ (enzyme mutant P303A, pH 8.0, 37°C); 0.55 mM for dihydrolipoamide (enzyme mutant P303A, pH 8.0, 37°C); 0.63 mM for dihydrolipoamide (enzyme mutant P156A, pH 8.0, 37°C); 0.64 mM for dihydrolipoamide (wild-type enzyme, pH 8.0, 37°C)
kcat: 629 s-1 for NAD+ (enzyme mutant P303A, pH 8.0, 37°C); 629 s-1 for dihydrolipoamide (enzyme mutant P303A, pH 8.0, 37°C); 817 s-1 for NAD+ (enzyme mutant P156A, pH 8.0, 37°C); 817 s-1 for dihydrolipoamide (enzyme mutant P156A, pH 8.0, 37°C); 899 s-1 for NAD+ (wild-type enzyme, pH 8.0, 37°C); 899 s-1 for dihydrolipoamide (wild-type enzyme, pH 8.0, 37°C)
kcat/KM: 1143.6 mM-1 s-1 for dihydrolipoamide (enzyme mutant P303A, pH 8.0, 37°C); 1296.8 mM-1 s-1 for dihydrolipoamide (enzyme mutant P156A, pH 8.0, 37°C); 1404.7 mM-1 s-1 for dihydrolipoamide (wild-type enzyme, pH 8.0, 37°C); 1497.6 mM-1 s-1 for NAD+ (enzyme mutant P303A, pH 8.0, 37°C); 3404.2 mM-1 s-1 for NAD+ (enzyme mutant P156A, pH 8.0, 37°C); 4731.6 mM-1 s-1 for NAD+ (wild-type enzyme, pH 8.0, 37°C)
Function: evolution (residues Pro156 and Pro303 are highly conserved); location of residues Pro156 and Pro303 in human E3 enzyme, structure comparisons with E3 enzymes from other species
Localisation: mitochondrion (E3 is a mitochondrial protein that is synthesized in precursor form in the cytoplasm. The precursor E3 for humans has a leader sequence composed of 35-amino acids at its amino-terminus, which is cleaved off during its import into the mitochondria matrix)
Variants: P156A (site-directed mutagenesis, the mutant shows reduced catalytic efficiency compared to the wild-type enzyme); P303A (site-directed mutagenesis, the mutant shows reduced catalytic efficiency compared to the wild-type enzyme)
Subunits: homodimer (2 * 50216, sequence calculation)
pH optimum: 8 (assay at)
Temperature optimum: 37 °C (assay at)
Cloning: gene dld, located on chromosome 7, recombinant expression of His-tagged wild-type and mutant enzymes in Escherichia coli strain XL-1 Blue
Purification: recombinant His-tagged wild-type and mutant enzymes from Escherichia coli strain XL-1 Blue by nickel affinity chromatography and dialysis

Kim, H. Characterization of site-specific mutations in human dihydrolipoamide dehydrogenase significantly destabilizing the transition state of the enzyme catalysis (2015), J. Korean Chem. Soc., 59, 344-348 .
Organisms: Homo sapiens
Natural substrates and products: dihydrolipoamide + NAD+ <=> lipoamide + NADH + H+
Cofactors: FAD (one FAD as a prosthetic group at each subunit); NAD+; NADH
KM: 0.16 mM for dihydrolipoamide (enzyme mutant C50T, pH 8.0, 37°C); 0.19 mM for NAD+ (wild-type enzyme, pH 8.0, 37°C); 0.2 mM for NAD+ (enzyme mutant C50T, pH 8.0, 37°C); 0.22 mM for dihydrolipoamide (enzyme mutant C50A, pH 8.0, 37°C); 0.47 mM for NAD+ (enzyme mutant C50A, pH 8.0, 37°C); 0.64 mM for dihydrolipoamide (wild-type enzyme, pH 8.0, 37°C)
kcat: 0.42 s-1 for NAD+ (enzyme mutant C50A, pH 8.0, 37°C); 0.42 s-1 for dihydrolipoamide (enzyme mutant C50A, pH 8.0, 37°C); 0.46 s-1 for NAD+ (enzyme mutant C50T, pH 8.0, 37°C); 0.46 s-1 for dihydrolipoamide (enzyme mutant C50T, pH 8.0, 37°C); 899 s-1 for NAD+ (wild-type enzyme, pH 8.0, 37°C); 899 s-1 for dihydrolipoamide (wild-type enzyme, pH 8.0, 37°C)
kcat/KM: 0.89 mM-1 s-1 for NAD+ (enzyme mutant C50A, pH 8.0, 37°C); 2.3 mM-1 s-1 for NAD+ (enzyme mutant C50T, pH 8.0, 37°C); 4731.6 mM-1 s-1 for NAD+ (wild-type enzyme, pH 8.0, 37°C)
Function: evolution (residue Cys50 is absolutely conserved, Cys50 is a component of the very long a-helix structure 2, which is composed of 25 amino acids. Residue Cys50 forms an active disulfide center with Cys45); malfunction (as a common component in three 2-oxo acid dehydrogenase, a decrease in E3 activity affects the activities of all three complexes, which leads to increased urinary excretion of 2-oxo acids, elevated blood lactate, pyruvate, and branched chain amino acids. Patients with an E3 deficiency normally die young because an E3 deficiency is a critical genetic defect affecting the central nervous system. A deficiency in E3 results in Leigh syndrome with recurrent episodes of hypoglycemia and ataxia, permanent lactic acidaemia, and mental retardation. A C45A mutation results in a large decrease in human E3 activity and changes in the spectroscopic properties of human E3); location of residue Cys50 in human E3 enzyme, structure comparisons with E3 enzymes from other species; physiological function (E3 is an essential component in pyruvate, 2-oxoglutarate and branched-chain 2-oxo acid dehydrogenase complexes. E3 catalyzes the reoxidation of a dihydrolipoyl prosthetic group attached to the lysyl residue(s) of the acyltransferase components of the three 2-oxo acid dehydrogenase complexes)
Localisation: mitochondrion
Variants: C50A (site-directed mutagenesis, catalytic efficiency of mutant C50A toward NAD+ decreases 5317fold compared to the wild-type enzyme, the mutation destroys the active disulfide center between Cys45 and Cys50, which restricts the freedom of Cys50); C50T (site-directed mutagenesis, catalytic efficiency of mutant C50A toward NAD+ decreases 2057fold compared to the wild-type enzyme, the mutation destroys the active disulfide center between Cys45 and Cys50, which restricts the freedom of Cys50)
Subunits: homodimer
pH optimum: 8 (assay at)
Temperature optimum: 37 °C (assay at)
Cloning: gene dld, recombinant expression of His-tagged wild-type and mutant enzymes in Escherichia coli strain XL-1 Blue
Purification: recombinant His-tagged wild-type and mutant enzymes from Escherichia coli strain XL-1 Blue by nickel affinity chromatography and dialysis

Kim, H. Characterization of human dihydrolipoamide dehydrogenase mutant with significantly decreased catalytic power (2016), J. Korean Chem. Soc., 60, 378-382 .
Organisms: Homo sapiens
Natural substrates and products: dihydrolipoamide + NAD+ <=> lipoamide + NADH + H+
Cofactors: FAD (one FAD as a prosthetic group at each subunit, binding mode); NAD+ (binding mode); NADH (binding mode)
KM: enzyme kinetic analysis; 0.16 mM for dihydrolipoamide (enzyme mutant H329A, pH 8.0, 37°C); 0.19 mM for dihydrolipoamide (wild-type enzyme, pH 8.0, 37°C); 0.29 mM for NAD+ (enzyme mutant H329A, pH 8.0, 37°C); 0.64 mM for NAD+ (wild-type enzyme, pH 8.0, 37°C)
kcat: 37 s-1 for NAD+ (enzyme mutant H329A, pH 8.0, 37°C); 37 s-1 for dihydrolipoamide (enzyme mutant H329A, pH 8.0, 37°C); 899 s-1 for NAD+ (wild-type enzyme, pH 8.0, 37°C); 899 s-1 for dihydrolipoamide (wild-type enzyme, pH 8.0, 37°C)
Function: evolution (residue H329 is absolutely conserved, H329 329 is a part of the long alpha-helix 8, which is composed of 16 amino acids and is a component of the central domain. His329 is also located near FAD and the active disulfide center between Cys45 and Cys50, which are essential to the catalytic activity of human E3); location of residue H329 in human E3 enzyme, structure comparisons with E3 enzymes from other species; physiological function (E3 is an essential component in pyruvate, 2-oxoglutarate and branched-chain 2-oxo acid dehydrogenase complexes. E3 catalyzes the reoxidation of a dihydrolipoyl prosthetic group attached to the lysyl residue(s) of the acyltransferase components of the three 2-oxo acid dehydrogenase complexes)
Localisation: mitochondrion
Variants: H329A (site-directed mutagenesis, the kcat value of the mutant is significantly decreased by 24fold as compared to the wild-type, indicating that the mutation severely deteriorates the catalytic power of the enzyme)
Subunits: homodimer (homodimeric structure model of human E3, PDB ID for 1ZMC)
pH optimum: 8 (assay at)
Temperature optimum: 37 °C (assay at)
Cloning: gene dld, recombinant expression of His-tagged wild-type and mutant enzymes in Escherichia coli strain DH5alpha
Purification: recombinant His-tagged wild-type and mutant enzymes from Escherichia coli strain DH5alpha by nickel affinity chromatography and dialysis

Dayan, A.; Babin, G.; Ganoth, A.; Kayouf, N.S.; Nitoker Eliaz, N.; Mukkala, S.; Tsfadia, Y.; Fleminger, G. The involvement of coordinative interactions in the binding of dihydrolipoamide dehydrogenase to titanium dioxide-Localization of a putative binding site (2017), J. Mol. Recognit., 30, e2617 .
Organisms: Homo sapiens, Rhodococcus ruber, Rhodococcus ruber GIN1
Natural substrates and products: dihydrolipoamide + NAD+ <=> lipoamide + NADH + H+ [Rhodococcus ruber, Homo sapiens, Rhodococcus ruber GIN1]
Cofactors: flavin (dependent on) [Rhodococcus ruber, Homo sapiens]; NAD+ [Rhodococcus ruber, Homo sapiens]; NADH [Rhodococcus ruber, Homo sapiens]
KM: Michaelis?Menten kinetics [Rhodococcus ruber, Homo sapiens]
Function: structure homology modeling of rhDLDH using the crystal structure of Mycobacterium tuberculosis DLDH, PDB 2A8X, chain A, as template [Rhodococcus ruber]; physiological function (the enzyme DLDH shows titanium dioxide (TiO2) binding capability. The putative TiO2-binding regions of both the bacterial and human enzymes are found to contain a CHED (Cys, His, Glu, Asp) motif, which has been shown to participate in metal-binding sites in proteins. The binding of hDLDH to TiO2 at physiological pH values and above is nonelectrostatic and involves chelating/coordinative interactions of DLDH acidic residues with the oxide, docking calculations. Native DLDH is tethered to the pyruvate dehydrogenase complex by interactions with a mediatory protein, E3 binding protein (E3BP), via a region that overlaps with the putative TiO2?binding site, involving V347, H348, D413, E437, Y438, G439, E443, D444, and R447) [Homo sapiens]; physiological function (the enzyme shows titanium dioxide (TiO2) binding capability. The putative TiO2-binding regions of both the bacterial and human enzymes are found to contain a CHED (Cys, His, Glu, Asp) motif, which has been shown to participate in metal-binding sites in proteins. The binding of rhDLDH to TiO2 at physiological pH values and above is nonelectrostatic and involves chelating/coordinative interactions of DLDH acidic residues with the oxide, docking calculations) [Rhodococcus ruber]
Subunits: homodimer [Rhodococcus ruber, Homo sapiens]; structure homology modeling of rhDLDH [Rhodococcus ruber]
pH optimum: 7.5 (assay at) [Rhodococcus ruber, Homo sapiens]
Temperature optimum: 22 °C (assay at room temperature) [Rhodococcus ruber, Homo sapiens]
Cloning: DNA and amino acid sequence determination and analysis, recombinant expression of His6-tagged enzyme in Escherichia coli strain BL21(DE3) [Rhodococcus ruber]; gene encoding hDLDH but excluding the N-terminal 1?35 signal peptide region and containing an N-terminal His6-tag, recombinant expression in Escherichia coli strain BL21(DE3) [Homo sapiens]
Purification: recombinant His6-tagged enzyme from Escherichia coli strain BL21(DE3) by immobilized metal affinity chromatography and gel filtration [Rhodococcus ruber, Homo sapiens]
Application: medicine (due to its TiO2 binding ability, the enzyme may serve as a molecular bridge between Ti-based medical structures and human tissues) [Rhodococcus ruber, Homo sapiens]

Chen, W.; Taylor, N.L.; Chi, Y.; Millar, A.H.; Lambers, H.; Finnegan, P.M. The metabolic acclimation of Arabidopsis thaliana to arsenate is sensitized by the loss of mitochondrial lipoamide dehydrogenase2, a key enzyme in oxidative metabolism (2014), Plant Cell Environ., 37, 684-695 .
Organisms: Arabidopsis thaliana
Natural substrates and products: dihydrolipoamide + NAD+ <=> lipoamide + NADH + H+
Cofactors: NAD+; NADH
Inhibitors (-): arsenite (activity of lipoamide dehydrogenase in isolated mitochondria is sensitive to arsenite, but not arsenate)
Function: malfunction (metabolic acclimation of Arabidopsis thaliana to arsenate is sensitized by the loss of mitochondrial lipoamide dehydrogenase2. Both arsenate and arsenite inhibit root elongation, decreased seedling size and increase anthocyanin production more profoundly in knockout mutants than in wild-type seedlings, arsenite seems to be the mediator of the observed phenotypes); metabolism (the enzyme is a key enzyme in oxidative metabolism); mitochondrial lipoamide dehydrogenase is an important protein for determining the sensitivity of oxidative metabolism to arsenate in Arabidopsis thaliana
Localisation: mitochondrion
Source tissue: flower; leaf; mtLPD2 has a tissue-dependent expression pattern; root; seedling; silique; stem
Variants: generation of DLDH2 enzyme knockout mutant plants, the aos phenotype in mtlpd2-2 is due to disruption of mtLPD2. Mutation of mtLPD2 enhances As(V)-induced changes in metabolite pools, aos phenotype analysis, overview
Subunits: x * 54000, about, sequence calculation, x * 55000, SDS-PAGE
Cloning: gene lpd2, recombinant expression of GUS-linked enzyme in Arabidopsis thaliana ecotype Col-0 in cotyledons, rosette leaves and roots (in the cap of the established lateral roots, but not in the cap of the main roots) via transformation by Agrobacterium tumefaciens strain GV3101

Way, L.; Faktor, J.; Dvorakova, P.; Nicholson, J.; Vojtesek, B.; Graham, D.; Ball, K.L.; Hupp, T. Rearrangement of mitochondrial pyruvate dehydrogenase subunit dihydrolipoamide dehydrogenase protein-protein interactions by the MDM2 ligand nutlin-3 (2016), Proteomics, 16, 2327-2344 .
Organisms: Homo sapiens
Inhibitors (-): Nutlin-3 inhibits mitochondrial activity
Function: physiological function (dihydrolipoamide dehydrogenase is the E3 subunit of the mitochondrial pyruvate dehydrogenase complex, rearrangement of mitochondrial pyruvate dehydrogenase subunit dihydrolipoamide dehydrogenase protein-protein interactions by the MDM2 ligand nutlin-3)
Expression: down-regulated (the full-length isoform of dihydrolipoamide dehydrogenase is induced by Nutin-3, while the shorter isoform of dihydrolipoamide dehydrogenase is downregulated by Nutlin-3, immunochemical analysis of dihydrolipoamide dehydrogenase protein levels after MDM2 perturbation, verview); up-regulated (the full-length isoform of dihydrolipoamide dehydrogenase is induced by Nutin-3, while the shorter isoform of dihydrolipoamide dehydrogenase is downregulated by Nutlin-3, immunochemical analysis of dihydrolipoamide dehydrogenase protein levels after MDM2 perturbation, overview. Depletion of MDM2 using siRNA elevates dihydrolipoamide dehydrogenase in Nutlin-3-treated cells. An increase in MDM2/dihydrolipoamide dehydrogenase complexes in the nucleus is further enhanced by the nuclear export inhibitor Leptomycin B)
Localisation: mitochondrion
Source tissue: HCT-116 cell (immunochemical analysis of dihydrolipoamide dehydrogenase protein levels)
Cloning: recombinant expression of N-terminally GST-tagged enzyme in Escherichia coli strain BL21(DE3)
Purification: recombinant N-terminally GST-tagged enzyme from Escherichia coli strain BL21(DE3) by glutathione affinity chromatography

Park, Y.H.; Patel, M.S. Characterization of interactions of dihydrolipoamide dehydrogenase with its binding protein in the human pyruvate dehydrogenase complex (2010), Biochem. Biophys. Res. Commun., 395, 416-419 .
Organisms: Homo sapiens
Variants: D413A substitutions has no large effects on E3 activity when measured in its free form. However, when reconstituted in the complex, the pyruvate dehydrogenase activity is reduced to 18%. The binding affinities of the mutant to the di-domain of the E3-binding protein are severely reduced; Y438A substitutions has no large effects on E3 activity when measured in its free form. However, when reconstituted in the complex, the pyruvate dehydrogenase activity is reduced to 9%. The binding affinities of the mutant to the di-domain of the E3-binding protein are severely reduced and binding of is accompanied by an unfavorable enthalpy change and a large positive entropy change; Y438H substitutions has no large effects on E3 activity when measured in its free form. However, when reconstituted in the complex, the pyruvate dehydrogenase activity is reduced to 20%. The binding affinities of the mutant to the di-domain of the E3-binding protein ire severely reduced

Yang, X.; Song, J.; Yan, L.J. Chronic inhibition of mitochondrial dihydrolipoamide dehydrogenase (DLDH) as an approach to managing diabetic oxidative stress (2019), Antioxidants (Basel), 8, 32 .
Organisms: Homo sapiens
Substrates and products: dihydrolipoamide + NAD+ -> lipoamide + NADH + H+
Cofactors: FAD (contains FAD); NAD+ (dependent on)
Inhibitors (-): 5-methoxyindole-2-carboxylic acid
Function: malfunction (chronic inhibition of the enzyme can attenuate oxidative stress in type 2 diabetes)
Localisation: mitochondrion
Subunits: homodimer

Szabo, E.; Mizsei, R.; Wilk, P.; Zambo, Z.; Torocsik, B.; Weiss, M.S.; Adam-Vizi, V.; Ambrus, A. Crystal structures of the disease-causing D444V mutant and the relevant wild type human dihydrolipoamide dehydrogenase (2018), Free Radic. Biol. Med., 124, 214-220 .
Organisms: Homo sapiens
Natural substrates and products: protein N6-(dihydrolipoyl)lysine + NAD+ -> protein N6-(lipoyl)lysine + NADH + H+
Substrates and products: dihydrolipoamide + NAD+ -> lipoamide + NADH + H+; the enzyme catalyzes the reoxidation of the covalently bound reduced lipoic acid cofactor of the E2 subunits of all the mitochondrial alpha-keto acid dehydrogenase multienzyme complexes including the alpha-ketoglutarate dehydrogenase complex, the pyruvate dehydrogenase complex, and the branched-chain alpha-keto acid dehydrogenase complex
Cofactors: FAD; NAD+
Variants: D444V (the mutation causes microcephaly, blindness, deafness, mild hypertrophic cardiomyopathy, and metabolic acidosis. The substitution leads to compromised enzyme activity (15% of the control))
Subunits: homodimer (2 * 50000, SDS-PAGE)
Crystal structure: sitting drop vapor diffusion method, using 0.1 M Bis-Tris pH 7.45, 0.2 M MgCl2, 25% (w/v) PEG 3350 for the wild type enzyme and 1.6 M NaH2PO4/K2HPO4 pH 8.1 plus 2.5 M K2HPO4 for mutant enzyme D444V
Cloning: expressed in Escherichia coli

Chiranjivi, A.K.; Dubey, V.K. Dihydrolipoamide dehydrogenase from Leishmania donovani New insights through biochemical characterization (2018), Int. J. Biol. Macromol., 112, 1241-1247 .
Organisms: Leishmania donovani, Leishmania donovani BHU1081
Substrates and products: dihydrolipoamide + NAD+ <=> lipoamide + NADH + H+ [Leishmania donovani, Leishmania donovani BHU1081]; the enzyme also shows diaphorase activity with 2,6-dichlorophenol indophenol and thiazolyl blue tetrazolium bromide [Leishmania donovani, Leishmania donovani BHU1081]
Cofactors: FAD (dependent on) [Leishmania donovani]; NAD+ [Leishmania donovani]
KM: 0.17123 mM for NAD+ (enzyme variant 1, at pH 7.5 and 37°C) [Leishmania donovani]; 0.266 mM for NAD+ (enzyme variant 2, at pH 7.5 and 37°C) [Leishmania donovani]; 0.8299 mM for dihydrolipoamide (enzyme variant 2, at pH 7.5 and 37°C) [Leishmania donovani]; 2.7 mM for dihydrolipoamide (enzyme variant 1, at pH 7.5 and 37°C) [Leishmania donovani]
kcat: 0.0027 s-1 for NAD+ (enzyme variant 2, at pH 7.5 and 37°C) [Leishmania donovani]; 0.0045 s-1 for NAD+ (enzyme variant 1, at pH 7.5 and 37°C) [Leishmania donovani]; 0.012 s-1 for dihydrolipoamide (enzyme variant 2, at pH 7.5 and 37°C) [Leishmania donovani]; 0.122 s-1 for dihydrolipoamide (enzyme variant 1, at pH 7.5 and 37°C) [Leishmania donovani]
Subunits: homodimer (2 * 50600, variant 2, SDS-PAGE) [Leishmania donovani]; homodimer (2 * 56300, variant 1, SDS-PAGE) [Leishmania donovani]
pH optimum: 7-7.5 (pH optimum of the reverse reaction for variant 1) [Leishmania donovani]; 7.5 (pH optimum of the forward reaction for variant 2) [Leishmania donovani]; 7.5-8 (pH optimum of the forward reaction for variant 1) [Leishmania donovani]; 9 (pH optimum of the reverse reaction for variant 2) [Leishmania donovani]
Temperature optimum: 25 °C (temperature optimum of the reverse reaction for variant 2) [Leishmania donovani]; 25-37 °C (temperature optimum of the reverse reaction for variant 1) [Leishmania donovani]; 50 °C (temperature optimum of the forward reaction for variants 1 and 2) [Leishmania donovani]
Cloning: expressed in Escherichia coli Rosetta-gami cells [Leishmania donovani]
Purification: Ni-NTA column chromatography [Leishmania donovani]

Dayan, A.; Lamed, R.; Benayahu, D.; Fleminger, G. RGD-modified dihydrolipoamide dehydrogenase as a molecular bridge for enhancing the adhesion of bone forming cells to titanium dioxide implant surfaces (2019), J. Biomed. Mater. Res. A, 107, 545-551 .
Organisms: Homo sapiens
Source tissue: MBA-15 cell
Application: medicine (Arg-Gly-Asp-modified enzyme enhances the adhesion of bone forming cells to titanium dioxide implant surfaces)

Kim, H. Characterization of two site-specific mutations in human dihydrolipoamide dehydrogenase deteriorating the apparent enzyme binding affinities to both dihydrolipoamide and NAD+ (2018), J. Korean Chem. Soc., 62, 253-256 .
Organisms: Homo sapiens
Substrates and products: dihydrolipoamide + NAD+ -> lipoamide + NADH + H+
Cofactors: FAD; NAD+
KM: 0.19 mM for NAD+ (wild type enzyme, at pH 8.0 and 37°C); 0.27 mM for NAD+ (mutant enzyme P154A, at pH 8.0 and 37°C); 0.4 mM for NAD+ (mutant enzyme P423A, at pH 8.0 and 37°C); 0.64 mM for dihydrolipoamide (wild type enzyme, at pH 8.0 and 37°C); 0.7 mM for dihydrolipoamide (mutant enzyme P423A, at pH 8.0 and 37°C); 0.87 mM for dihydrolipoamide (mutant enzyme P154A, at pH 8.0 and 37°C)
kcat: 711 s-1 for dihydrolipoamide (mutant enzyme P423A, at pH 8.0 and 37°C); 899 s-1 for dihydrolipoamide (wild type enzyme, at pH 8.0 and 37°C); 1309 s-1 for dihydrolipoamide (mutant enzyme P154A, at pH 8.0 and 37°C)
Variants: P154A (the mutation makes enzyme binding to both dihydrolipoamide and NAD+ inefficient); P423A (the mutation makes enzyme binding to both dihydrolipoamide and NAD+ inefficient)
Subunits: homodimer
Cloning: expressed in Escherichia coli DH5alpha cells
Purification: Ni-NTA His-Bind resin column chromatography

Kim, H. Characterization of human dihydrolipoamide dehydrogenase mutant showing significantly decreased catalytic efficiency (2019), J. Korean Chem. Soc., 63, 134-137 .
Organisms: Homo sapiens
Substrates and products: dihydrolipoamide + NAD+ -> lipoamide + NADH + H+
Cofactors: FAD
KM: 0.19 mM for NAD+ (wild type enzyme, at pH 8.0 and 37°C); 0.31 mM for dihydrolipoamide (mutant enzyme L99A, at pH 8.0 and 37°C); 0.64 mM for dihydrolipoamide (wild type enzyme, at pH 8.0 and 37°C); 1.3 mM for NAD+ (mutant enzyme L99A, at pH 8.0 and 37°C)
kcat: 16.2 s-1 for NAD+ (mutant enzyme L99A, at pH 8.0 and 37°C); 16.2 s-1 for dihydrolipoamide (mutant enzyme L99A, at pH 8.0 and 37°C); 899 s-1 for NAD+ (wild type enzyme, at pH 8.0 and 37°C); 899 s-1 for dihydrolipoamide (wild type enzyme, at pH 8.0 and 37°C)
kcat/KM: 12 mM-1 s-1 for NAD+ (mutant enzyme L99A, at pH 8.0 and 37°C); 52 mM-1 s-1 for dihydrolipoamide (mutant enzyme L99A, at pH 8.0 and 37°C); 1405 mM-1 s-1 for dihydrolipoamide (wild type enzyme, at pH 8.0 and 37°C); 4732 mM-1 s-1 for NAD+ (wild type enzyme, at pH 8.0 and 37°C)
Variants: L99A (the mutation deteriorates the catalytic power of the enzyme substantially)
Subunits: homodimer (2 * 50216, calculated from amino acid sequence)
Cloning: expressed in Escherichia coli DH5alpha cells
Purification: Ni-NTA His-Bind resin column chromatography

Enzyme: EC 1.8.1.4: dihydrolipoyl dehydrogenase.
Dadinova 2016, Names used: dihydrolipoamide dehydrogenase; LPD
Glasser 2017, Protein: lpdG (A0A0H2Z9F5), A0A0H2ZB32, A0A0H2ZHZ0 [Pseudomonas aeruginosa, Pseudomonas aeruginosa UCBPP-PA14]
Glasser 2017, Names used: DLDH [Pseudomonas aeruginosa]; Lpd3 [Pseudomonas aeruginosa]; LpdG [Pseudomonas aeruginosa]; LpdV [Pseudomonas aeruginosa]
Fukamichi 2015, Protein: pdhD (P11959) (i.e. Geobacillus stearothermophilus)
Fukamichi 2015, Names used: dihydrolipoamide dehydrogenase; LipDH; pdhD
Kim 2015a, Protein: DLD (P09622)
Kim 2015a, Names used: dihydrolipoamide dehydrogenase; dihydrolipoamide:NAD+ oxidoreductase; DLD; DLDH; E3
Kim 2015b, Protein: DLD (P09622)
Kim 2015b, Names used: dihydrolipoamide dehydrogenase; dihydrolipoamide:NAD+ oxidoreductase; E3
Kim 2016, Protein: DLD (P09622)
Kim 2016, Names used: dihydrolipoamide dehydrogenase; dihydrolipoamide:NAD+ oxidoreductase; DLD; DLDH; E3
Dayan 2017, Protein: DLD (P09622) [Homo sapiens]
Dayan 2017, Names used: dihydrolipoamide dehydrogenase [Rhodococcus ruber, Homo sapiens]; hDLDH [Homo sapiens]; rhDLDH [Rhodococcus ruber]
Chen 2014, Protein: LPD2 (Q9M5K2)
Chen 2014, Names used: DLDH2; lipoamide dehydrogenase; lipoamide dehydrogenase2; LPD2; mtLPD2
Way 2016, Protein: DLD (P09622)
Way 2016, Names used: dihydrolipoamide dehydrogenase; E3
Park 2010b, Protein: DLD (P09622) (dihydrolipoyl dehydrogenase, i.e. E3 subunit of pyruvate dehydrogenase complex, cf. EC 1.2.1.104)
Park 2010b, Names used: DLD
Yang 2019, Protein: DLD (P09622)
Yang 2019, Names used: dihydrolipomide dehydrogenase; DLDH
Szabo 2018, Names used: dihydrolipoamide dehydrogenase; E3; LADH
Chiranjivi 2018, Names used: dihydrolipoamide dehydrogenase [Leishmania donovani]; DLDH [Leishmania donovani]
Dayan 2019, Names used: dihydrolipoamide dehydrogenase; DLDH
Kim 2018, Protein: DLD (P09622)
Kim 2018, Names used: dihydrolipoamide dehydrogenase; dihydrolipoamide:NAD+ oxidoreductase; E3
Kim 2019, Protein: DLD (P09622)
Kim 2019, Names used: dihydrolipoamide dehydrogenase; dihydrolipoamide:NAD+ oxidoreductase; E3